Relations of Homo sapiens ACSS2 in PhosphoSitePlus, through Pathway Commons

ACSS2 has its phosphorylation controlled by CDK5 [PMID 18669648, 20068231, 21413766, 21983960, 22424773, 22617229 and 13 more]; PRKAA1 [PMID 28552616, 28820290, 31750240, 38332049].